Functional roles, each with the reactions it catalyses.

Serine acetyltransferase (EC 2.3.1.30)
  rxn00423: Acetyl-CoA + L-Serine <=> CoA + O-Acetyl-L-serine
Cysteinyl-tRNA synthetase (EC 6.1.1.16)
  rxn13782: (nothing) <=> Protein biosynthesis

The SEED subsystem above is Conserved gene cluster possibly involved in RNA metabolism.
Class: Clustering-based subsystems